Relations of Homo sapiens SH3KBP1 in Comparative Toxicogenomics Database, through Pathway Commons
This database curates links between chemicals and genes. Its gene-to-gene pairs are inferred by rule, often only because both genes are linked to the same chemical, so the cited papers may not show a direct effect.

SH3KBP1 has its expression controlled by INS [PMID 28628672]; NOG [PMID 27188386]; TGFB1 [PMID 30165855].
SH3KBP1 has its state changed by ABCB1 [PMID 25728017, 28903495]; ALAD [PMID 16341691, 19515364, 20510440, 28903495, 30025905, 30081045]; ALDH2 [PMID 28212632, 28903495]; AQP7 [PMID 11972053, 32406909]; AQP9 [PMID 11972053, 19341753, 32406909]; AS3MT [PMID 28537708, 32406909]; BACH1 [PMID 28903495, 36096218]; CTSL [PMID 23968587, 32406909]; GCLM [PMID 25728017, 28903495]; GSTO1 [PMID 16930657, 32406909]; GSTT1 [PMID 25728017, 28903495]; HECTD4 [PMID 28212632, 28903495]; MT2A [PMID 22005883, 28903495]; MYL2 [PMID 28212632, 28903495]; PNP [PMID 12928150, 19248796, 32406909]; SLC11A2 [PMID 25483413, 28903495]; SLC4A7 [PMID 17687451, 28903495]; SLCO1B1 [PMID 16479312, 32406909]; STIM1 [PMID 24953315, 28903495]; TRPC1 [PMID 24953315, 28903495]; VDR [PMID 19515364, 20692022, 23433214, 28903495].
SH3KBP1 is affected by (+)-catechin [PMID 24763279]; 1-nitropyrene [PMID 19041380]; 17beta-estradiol [PMID 30165855]; 2,3,7,8-tetrachlorodibenzodioxine [PMID 20959002, 23152189]; 3-isobutyl-1-methyl-7H-xanthine [PMID 28628672]; 4,4'-sulfonyldiphenol [PMID 28628672]; Aflatoxin B2 alpha [PMID 30157460]; Arsenic [PMID 25304211]; Bisphenol B [PMID 34186270]; CGP 52608 [PMID 28238834]; Cuprizon [PMID 34122009]; Enterolactone [PMID 19167446]; FR900359 [PMID 37730182]; Gold [PMID 29705079]; N-methyl-4-phenylpyridinium [PMID 18535749, 24810058]; Nicotine [PMID 23825647]; acrylamide [PMID 32763439]; aristolochic acid A [PMID 33212167]; arsenite(3-) [PMID 32406909]; benzo[a]pyrene [PMID 19770486, 20064835, 20504355, 21569818, 22316170, 26238291 and 2 more]; benzo[a]pyrene diol epoxide I [PMID 20018196, 26238291]; bis(2-ethylhexyl) phthalate [PMID 31163220]; bisphenol A [PMID 28628672, 31601247, 34186270]; bisphenol F [PMID 28628672]; butan-1-ol [PMID 29432896].
SH3KBP1 is affected by butanal [PMID 26079696]; cadmium atom [PMID 35301059]; caffeine [PMID 35688186]; calcitriol [PMID 16002434]; clozapine [PMID 34122009]; copper(II) sulfate [PMID 19549813]; coumarin [PMID 35688186]; coumestrol [PMID 19167446]; cyclosporin A [PMID 20106945]; dexamethasone [PMID 28628672]; disodium selenite [PMID 18175754, 24383545]; dorsomorphin [PMID 27188386]; entinostat [PMID 26272509, 27188386]; formaldehyde [PMID 27664576]; glycidyl methacrylate [PMID 36641056]; haloperidol [PMID 34122009]; hydrogen peroxide [PMID 21179406]; hydroquinone [PMID 31256213]; indometacin [PMID 28628672]; lead(0) [PMID 19921347, 28903495]; methyl methanesulfonate [PMID 23649840, 26011545]; oxidopamine [PMID 18535749]; panobinostat [PMID 26272509, 27188386]; paracetamol [PMID 29067470]; quercetin [PMID 35688186].
SH3KBP1 is affected by sunitinib [PMID 31533062]; trichostatin A [PMID 24935251, 26272509, 27188386]; triclosan [PMID 30510588]; tunicamycin [PMID 29453283]; valproic acid [PMID 19101580, 23179753, 24383497, 25192806, 25979313, 26272509 and 2 more].
SH3KBP1 is in a complex with G3BP1; RORA.